TRNA-queuosine biosynthesis in Sulfurimonas denitrificans (strain ATCC 33889 / DSM 1251) (Thiomicrospira denitrificans (strain ATCC 33889 / DSM 1251))

Class: tRNA modification

Member: S-adenosylmethionine:tRNA ribosyltransferase-isomerase, gene queA (Suden_1657), UniProt Q30PZ7, EC 2.4.99.17
  7-aminomethyl-7-carbaguanosine(34) in tRNA + S-adenosyl-L-methionine = epoxyqueuosine(34) in tRNA + adenine + L-methionine + 2 H(+) [RHEA:32155]
  Location: Cytoplasm
  Function: Transfers and isomerizes the ribose moiety from AdoMet to the 7-aminomethyl group of 7-deazaguanine (preQ1-tRNA) to give epoxyqueuosine (oQ-tRNA).
  Evidence for the pathway: by sequence model
Member: NADPH-dependent 7-cyano-7-deazaguanine reductase, gene queF (Suden_0004), UniProt Q30UP6, EC 1.7.1.13
  7-aminomethyl-7-carbaguanine + 2 NADP(+) = 7-cyano-7-carbaguanine + 2 NADPH + 3 H(+) [RHEA:13409]
  Location: Cytoplasm
  Evidence for the pathway: by sequence model
Member: Queuine tRNA-ribosyltransferase, gene tgt (Suden_0907), UniProt Q30S46, EC 2.4.2.29
  7-aminomethyl-7-carbaguanine + guanosine(34) in tRNA = 7-aminomethyl-7-carbaguanosine(34) in tRNA + guanine [RHEA:24104]
  Cofactors: Zn(2+)
  Evidence for the pathway: by sequence model
